Cyclosporine (part 1 of 2)
Mus musculus, Comparative Toxicogenomics Database, MeSH D016572

Cyclosporine results in decreased expression of mRNA:
- A2m, Aadat, Aass, Abca1, Abcb11, Abcc3, Abcg2, Abhd3, Ablim1, Ablim3, Acaa1b, Acad11, Acadsb, Acadvl, Acat1, Acat3, Acer3, Acnat2, Acot1, Acot12, Acot2, Acox1, Acsl1, Acsm5, Adh6-ps1, Adk, Adm, Adrb2, Aebp2, Afm, Afmid, Agl, Agxt2, Ahr, Akap12, Akr1c14, Akr1c19, Akr1c20, Alas1, Aldh1a1, Aldh3a2, Aldh3b1, Aldh8a1, Aldoc, Als2, Amot, Amy1, Angptl3, Ank3, Ankrd1, Ankrd10, Ankrd23, Ankrd37, Anxa1, Aox1, Aox3, Ap3m1, Aplp2, Apob, Apof, Apon, Aqp1, Aqp11, Arg1, Arhgap24, Arhgap5, Arhgef12, Arhgef19, Arid4b, Arpp19, Arrb1, Arrdc3, As3mt, Asb13, Asgr1, Atl1, Atl2, Atp1b1, Atp6v1a, Atp7a, Atrx, B3galt1, Baat, Baiap2l1, Bche, Bhlhb9, Bhmt2, Bicc1, Birc6, Blzf1, Bnip3l, Bri3, Bub3, Brix1, C1rb, C1s1, C8a, C8b, Cab39l, Calr3, Camk2d, Camk2n1, Ca14, Cast, Cavin2, Cbr1, Ccdc28b, Ccdc91, Ccl27a, Ccnl1, Ccnt2, Ccs, Cd1d1, Cd2ap, Cd36, Cd47, Cdadc1, Cdc37l1, Cdhr5, Cdk4, Cdk9, Cdkn2c, Cds2, Ceacam1, Cela1, Celsr1, Ces1g, Ces1c, Ces1e, Ces1f, Ces2a, Ces2e, Ces2g, CES3, Cfb, Cfh, Chd1, Chdh, Chn2, Chpt1, Cidec, Clcn2, Clcn4, Cldn1, Cldn14, Clmn, Clpx, Clybl, Cmah, Cmbl (PMID 19770486)
- Col12a1, Comt, Coq8a, Cox6b1, Cp, Cpne3, Cpq, Cpsf6, Crat, Creb3l3, Crim1, Crp, Csad, Csrp3, Ctsf, Cul2, Cxadr, Cxcl1, Cxcl12, Cyp17a1, Cyp2c29, Cyp2c37, Cyp2c50, Cyp2c55, Cyp2c68, Cyp2j5, Cyp2j6, Cyp2s1, Cyp3a11, Cyp3a25, Cyp3a41a, Cyp4a10, Cyp4a12a, Cyp4a14, Cyp4v3, Cyp7b1, Cyp8b1, Cys1, D17H6S56E-5, Dact1, Dapk2, Dcaf17, Dcaf8, Dcun1d1, Ddah1, Decr1, Decr2, Depdc7, Dera, Derl2, Dhcr24, Dhdh, Dhfr, Dhrs4, Dhtkd1, Diaph2, Dixdc1, Dlc1, Dleu2, Dmgdh, Dnajb4, Dnajc3, Dnase2a, Dock7, Dpp4, Dpp7, Dppa3, Dpys, Dus3l, Ebpl, Ech1, Eci2, Egfr, Ell3, Elovl2, Elovl6, Emp1, Enpep, Enpp3, Enpp5, Entpd5, Entpd8, Epas1, Erap1, Errfi1, Esco1, Esf1, Etfa, Etfdh, Etfrf1, Etnppl, F10, F11, F13b, F2r, F5, Fabp1, Fabp2, Fabp4, Fah, Fahd2a, Fam107a, Fam117b, Fam124a, Fam13a, Fam20a, Fam53b, Fbp2, Fbxo8, Fcgr3, Fgf1, Fgfr4, Fggy, Fip1l1, Fkbp14, Flad1, Fmo1, Fmo5, Fn1, Fndc4, Frk, G6pc1, Gabrp, Gadd45b, Gadd45g, Gal3st1, Galk2, Galm, Gas2, Gas2l3, Gatad2a, Gbe1, Gcc2, Gckr, Ggact, Ggcx, Ggt1, Ghr, Gk, Gldc, Glo1, Glrx, Glul, Gmfg, Gna13, Gpc4, Gpr155, Gprin3, Gpt2, Grb14 (PMID 19770486)
- Grem2, Grk5, Gsdmd, Gspt1, Gsta4, Gstk1, Gstm3, Gstt1, Gstt3, Gulo, Gvin1, Gxylt1, Gys2, H2-Ab1, Haao, Hadh, Hadha, Hadhb, Hao1, Haus3, Hc, Hdac2, Hdac6, Hdlbp, Hebp1, Herc2, Herc6, Hes6, Hgd, Higd1a, Hjv, Hmgcs1, Hmgcs2, Hmgn5, Hnf4a, Hnmt, Hoga1, Hpgd, Hsd17b11, Hsd17b4, Hsd17b7, Hsd3b5, Hsdl2, Hspa1b, Hspa2, Hykk, Id2, Idi1, Ifi27l2b, Ifit1, Ift140, Igf1, Iigp1, Ikbip, Il17rb, Il6ra, Insig2, Iqgap2, Irf7, Irgm1, Irs1, Itsn1, Ivd, Iyd, Jade1, Jag1, Katnal1, Kctd5, Kdm5c, Khnyn, Kif13b, Kif18a, Kif1b, Kif5b, Klf12, Klhl13, Klhl24, Klk1b4, Kmo, Kynu, Lactb2, Lage3, Lamp2, Lats2, Lbp, Lcp1, Lgals1, Lgals7, Lgr4, Lhfpl6, Lhpp, Lhx6, Lifr, Lipa, Lonp2, Loxl2, Lpin1, Lpin2, Lpp, Lrfn3, Lrp4, Lrpprc, Lsm8, Lss, Ltb4r2, Lxn, Maf, Maged2, Mal2, Maob, Map3k4, Map4, Mapre2, Marcks, Mast3, Mbd1, Mbl1, Mbnl2, Mc3r, Mccc2, Mcl1, Mcub, Mef2d, Megf9, Mgll, Mllt3, Mmp15, Mpdz, Mpeg1, Mrap, Ms4a6d, Msi2, Msn, Msrb3, Mtarc1, Mtmr4, Mtss1, Mttp, Mtus1, Mycbp, Mylk, Myo16, Myo1b, Myo1e, Myo6, N4bp2l1, Nadsyn1, Naprt, Narf, Nat2 (PMID 19770486)
- Ncapd2, Nucleolin, Ndrg2, Neat1, Necab1, Nedd8, Nek7, Neurl2, Nfia, Nfib, Nfs1, Ngef, Nin, Nme3, Nmral1, Nol7, Nox4, Nqo2, Nr1h4, Nr1i2, Nr3c1, Nrn1, Nsrp1, Nt5c2, Nubpl, Nudt21, Nufip2, Nus1, Oas1a, Oas1c, Oat, Ociad2, Olfml1, Onecut1, Oplah, Osbpl1a, Osbpl8, Osgepl1, Ostf1, Otc, Oxct1, Pak3, Pakap, Palmd, Pank2, Papss2, Parp12, Parp9, Patj, Pbld1, Pcmtd1, Pcx, Pdlim2, Pdzk1, Pdzk1ip1, Peg3, Peli1, Pemt, Pex11a, Pfkfb3, Pglyrp2, Pgpep1, Phf14, Phtf2, Pigr, Pik3r1, Pip4k2b, Pip5kl1, Pipox, Pitpnc1, Pla1a, Plcb1, Plce1, Plin4, Plin5, Plod2, Pls1, Plscr2, Pm20d1, Pmaip1, Pnisr, Pnkd, Ppara, Ppargc1a, Ppil6, Ppip5k1, Ppp1r3b, Ppp1r3c, Ppp2r5e, Ppp4r2, Prepl, Srgn, Prlr, Prom1, Pros1, Proz, Prpf39, Prr15, Psmc6, Psme1, Ptges, Ptgfr, Ptgr1, Ptgr2, Ptprd, Ptprk, Pxmp4, Pygl, Qprt, Rab17, Rab30, Rabep1, Rabgap1l, Rabif, Ramp2, Ranbp6, Rapgef2, Rapgef4, Raph1, Rarb, Rasgef1b, Rbbp8, Rbks, Rbm3, Rbpms, Rcn1, Rdh7, Reln, Retreg1, Retsat, Rfc3, Rfxap, Rgs16, Rida, Rif1, Rilp, Rnase4, Rnf144b, Rnf2, Rock1, Rora, Rpl5, Rpl7, Rpp21, Rsrc1, Rsrc2, Rtp4, Rxra, S1pr1, Samd9l (PMID 19770486)
- Sar1b, Sbk1, Scp2, Scrn3, Scyl2, Sdccag8, Sec14l4, Sec16b, Sec62, Seh1l, Serinc3, Serpina3c, Serpina3k, Serpinb6b, Serpinb9, Serpine1, Sesn1, Setdb2, Sfxn2, Sh3bgrl, Sh3glb1, Siae, Sike1, Ski, Slc10a1, Slc10a2, Slc16a5, Slc17a1, Slc17a2, Slc25a12, Slc25a13, Slc25a24, Slc25a37, Slc25a4, Slc27a2, Slc2a2, Slc30a10, Slc35e2, Slc35g1, Slc37a4, Slc38a4, Slc3a1, Slc40a1, Slc43a2, Slc45a3, Slc4a4, Slc7a2, Slco1a4, Slco2b1, Slk, Smarca2, Smc4, Snhg7, Snord22, Snrnp48, Snrpa1, Soat1, Socs6, Sord, Sox6, Spata24, Spink1, Spon2, Sptlc2, Srgap2, Srsf4, Ssb, St3gal3, St3gal4, St3gal5, St6galnac4, Stag2, Stat1, Steap4, Whr1, Stx12, Stxbp6, Sult1a1, Sult1b1, Sult1d1, Syap1, Synpo, Sypl1, Tars3, Tbcel, Tcea3, Tcof1, Tesk2, Tgm1, Tgm2, Tgtp1, Thbd, Thrsp, Timd2, Tiparp, Tjp3, Tlcd4, Tm4sf1, Tm6sf2, Tmem106b, Tmem135, Tmem19, Tmem191, Tmem216, Tmem38b, Tmie, Tmlhe, Tnfaip3, Tnrc6a, Tnrc6b, Tns1, Tomm20, Top2a, Topors, Tpm2, Tpm3, Tpmt, Tpr, Trf, Trib2, Trim2, Trim30d, Trim33, Trpm4, Tsc22d3, Tstd1, Ttc14, Ttc38, Ttpa, Ttyh2, Tufm, Uap1, Ube2d1, Ube2d3, Ube2e2, Ube2h, Ube2v2, Ubtf, Ugcg, Ugp2, Ugt1a6a, Ugt2b1, Ugt2b36, Ugt2b5, Ulk2, Upf1, Upf2, Upf3b, Uroc1, Vil1 (PMID 19770486)
- Vnn1, Vnn3, Wdr6, Wwox, Xiap, Xpo6, Zc2hc1a, Zfp24, Zfp281, Zfp292, Zfp444, Zfp467, Zfp758, Zfp932, Zfp944, Zfp948, Zhx1, Zranb1 (PMID 19770486)
- Apol7a, B4galt1, Birc5, Blm, Brca1, Btnl10, Bub1, Ccna2, Ccnb1, Ccnb2, Ccne2, Cdca3, Cdr2, Cenpk, Cldn13, Cmpk2, Ctse, Cyth4, Dut, Epor, Ezh2, Gfi1b, Gmnn, Gypa, Hmgb2, Icam4, Incenp, Insm1, Isg20, Kif20a, Klf1, Lig1, Lyz2, Metap2, Mki67, Mybl2, Myh10, Ncapg, Nek2, Nudt4, Orc6, Pbk, Pola1, Pole2, Prim2, Rrm1, Rrm2, Septin8, Sh3yl1, Slbp, Snca, Tacc3, Trim10, Usp15 (PMID 17942131)
- Abat, Abcb4, Acaa2, Acadl, Acat2, Acss2, Agt, Agxt, Akr1d1, Alad, Aldh2, Aldh4a1, Amacr, Bbox1, Bdh1, Bphl, Cdo1, Cfi, Crot, Cyp2e1, Dgat2, Dpyd, Echs1, Ehhadh, Ephx2, Etfb, F2, Fdx1, Fgb, Gamt, Glud1, Glyat, Grhpr, Gstm4, Hpd, Isoc1, Klkb1, Nat1, Pfkfb1, Pklr, Pxmp2, Serpind1, Tdo2 (PMID 23830897)
- Alg5, Antkmt, Blvrb, Chek1, Coprs, Cox6b2, Dmac1, Drd2, Dus1l, Evc, Fam133b, Haghl, Htra2, Lsm6, Mcrip2, Mettl5, Mrpl28, Mtap, Nefh, Nle1, Nt5c, Pa2g4, Pcbp4, Pdss1, Polr1d, Rangrf, Rasal2, Rnaseh2c, Rxrb, Smpdl3b, Srbd1, Wdr55, Wtip, Znrd2 (PMID 25270620)
- Alb, Ces1g, Inmt, Nudt7, Plin2 (PMID 25047351)
- Ccl24, Egr2, Jun, Ptpn6, Rgs2 (PMID 25224403)
- Cdh1, Cdh16, Hnf1b, Tjp1 (PMID 22416070)
- Adora2b, Vegfa (PMID 26311998)
- Gsta3, Sec14l2 (PMID 23308384)
- Bmp7 (PMID 21354196)
- Lias (PMID 21621594)

Cyclosporine results in increased expression of mRNA:
- Abcb1a, Abcb8, Abce1, Abi2, Acaa2, Acaca, Acin1, Adnp, Akap8, Akt1, Aldh18a1, Alyref, Angptl6, Appl1, Areg, Arf1, Arfgap3, Arhgef2, Arl6, Armc10, Arpc5, Asns, Aspm, Aspscr1, Asrgl1, Atf5, Atp13a4, Atp6v0b, Aurkaip1, Avpr1a, B9d2, Bfar, Bhlha15, Bin1, Bloc1s6, Bmp1, Bptf, Btc, C80893, Cachd1, Camk1, Ccdc162, Ccdc86, Ccl5, Ccn1, Ccna2, Ccnh, Cd44, Cd68, Cdc42ep5, Cdkn1a, Cdyl, Chchd1, Cks1b, Cln8, Coq5, Cpeb1, Crip2, Cs, Csde1, Ctsh, Cxcl10, Cyb5b, Cyp1a1, Cyp7a1, Dcbld2, Ddit3, Ddit4, Ddost, Ddx39b, Dio2, Dlg3, Dmxl1, Dnaja2, Dnajc30, Dnm3, Dnmt1, Dpysl3, Dsn1, Dusp4, Dzip3, Ecel1, Echdc1, Eif3c, Eif4ebp1, Elovl7, Emc8, Entpd4, Eny2, Epm2aip1, Erp44, Esd, Etv5, Fa2h, Fads3, Fam76b, Fezf1, Fkbp11, Fndc3a, Fosl1, Foxa2, Foxc1, Foxk2, Frmd6, Frmpd3, Fyn, Gab1, Gab2, Gapdh, Gbp7, Gfpt1, Gmcl1, Gnaq, Gnat2, Gng2, Got2, Gpat3, Gpnmb, Gpr108, Gpr137b, Grb10, Grwd1, Gtpbp2, Gyg1, H13, H2ac25, H2az2, H2bc4, Hamp, Hapln4, Hectd2, Herpud2, Hinfp, Hmga2, Hpdl, Hsph1, Igbp1, Igdcc4, Igkv12-46, Il4ra, Ing2, Ino80e, Irx3, Iws1, Kcmf1, Klf2, Klf4, Klhl5, Krt23, Lhfpl2 (PMID 19770486)
- Lrig1, Map2k4, Map4k5, Mapkapk3, Mbnl3, Mest, Metrn, Metrnl, Mettl1, Mis12, Mns1, Mpv17l2, Mrps22, Msl1, Mtmr7, Mtpn, Mtrr, Mybbp1a, Myd88, Naa40, Nab1, Nans, Nat8, Nat8f2, Ncoa1, Ncor1, Necap1, Neurl1a, Niban1, Nifk, Nipbl, Nlk, Nlrp6, Nme6, Nmnat1, Nucb2, Nupr1, Oit3, Osgin1, Pabpc1, Pabpn1, Palld, Pcbp4, Phb1, Pias4, Plaur, Plpp5, Pnpla8, Pogk, Ppan, Ppm1h, Ppp1r15a, Ppp1r2, Ppt2, Prdm2, Preb, Prmt6, Prnp, Prpf40a, Psmc4, Ptpn14, Ptpn23, Pvr, Rab2a, Rabgef1, Rchy1, Rrad, Rsad2, Rtn3, Saa4, Sdf2l1, Sec11c, Sec61a1, Sec61b, Selenom, Serp1, Serpina10, Serpinb9g, Set, Setd4, Sgms2, Sh3glb2, Shisa5, Slc16a2, Slc19a1, Slc20a1, Slc24a3, Slc25a28, Slc25a33, Slc25a42, Slc2a1, Slc35b1, Slc3a2, Slc4a11, Slc7a1, Slc7a11, Slco4c1, Smoc2, Smyd5, Snap29, Snapc4, Snx9, Spart, Sphk1, Spire1, Spop, Spred1, Sqle, Sqstm1, Srm, Srprb, Srsf10, Ssr1, Sstr2, Stc2, Stx17, Stx4a, Sugt1, Supt5, Sv2a, Taok1, Tax1bp3, Tbc1d17, Tbc1d8, Tgif1, Thbs1, Thoc3, Tifa, Timm10, Tipin, Tox, Tox4, Trabd, Trib3, Trim25, Trim46, Trim47, Trip11, Tsn, Tspan31, Tspyl1, Ttc19, Ttc39c, Tubgcp3, Uba2, Ube2b, Ube2l3, Uck2, Uimc1, Urod (PMID 19770486)
- Vps4b, Wdr26, Wnt4, Xlr3a, Ybx3, Ylpm1, Zbtb16, Zbtb20, Zbtb48, Zdhhc14, Zdhhc18, Zfp239, Zfp472 (PMID 19770486)
- Atf3, Atf4, Atf6, Bcl3, Camk1d, Ccl2, Ccl20, Ccl7, Ccrl2, Cd74, Csf1, Csf2, Fos, Havcr1, Herpud1, Hmox1, Il15ra, Il17ra, Il1rn, Il6, Junb, Lcn2, Lif, Maff, Myc, Nfkb1, Nfkb2, Nfkbia, Nfkbie, Phlda1, Ptgs2, Relb, Rhebl1, Serpinb9, Tnfaip3, Traf1 (PMID 23958496)
- Alg2, Calr, Canx, Clk4, Creld2, Derl1, Derl3, Edem1, Fkbp2, Gimap3, Ppp1r3c, Rpn1, Rpn2, Rsrp1, Scara5, Sec63, Selenos, Slc38a10, Spata2l, Spcs2, Ssr3, Ssr4, Surf4, Syvn1, Tmed9, Tmem39a, Tram1, Txndc11, Txndc5, Txnip, Xbp1, Zfp189 (PMID 25270620)
- Aars1, Cars1, Cd14, Cd69, Chac1, Dgat2, Dnajb9, Gpt2, Isg20, Mthfd2, Sesn2, Slc1a4 (PMID 25224403)
- Arhgap45, Cbll1, Fmo2, Gjb1, Ltf, Mucl1, Mup2, Srsf7, Tafa5, Zfp459 (PMID 21621594)
- Hspa5, Krt10, Manf, P4hb, Pdia4, Pdia6, Serpinb6a (PMID 23308384)
- Col1a2, Fn1, Serpine1, Tlr4, Tnfrsf12a (PMID 27585667)
- Hagh, Mir767, Pdia3, Ppib, Psmb7 (PMID 25047351)
- Icam1, Madcam1, Tnf, Vcam1 (PMID 21292993)
- Ccn2, S100a4, Tgfb1 (PMID 21354196)
- Ero1a, Npc1, Wars1 (PMID 23830897)
- Abcc4, Slc10a1 (PMID 35708773)
- Plat (PMID 15339989)
- Snai2 (PMID 22416070)

Cyclosporine results in increased expression of protein:
- Alb, Hagh, Inmt, Krt10, Nudt7, Otc, P4hb, Pdia4, Psmb7, Sult2a1, Trf (PMID 23308384)
- Ccl20, Ccl5, Ccr5, Madcam1, Tnf (PMID 21292993)
- Ern1, Stat3, Tlr4, Tnfrsf12a (PMID 27585667)
- Ccl2, Hmox1, Nfe2l2 (PMID 23958496)
- Cdkn1a, Hspa5, Prkcb (PMID 22155090)
- Manf, Prr15, Vdac2 (PMID 25047351)
- Snai1, Snai2, Vim (PMID 22416070)
- Abcb11 (PMID 35708773)
- Acta2 (PMID 21354196)
- Bcl2 (PMID 10205001)
- Pink1 (PMID 36557995)
- Trp53 (PMID 10760090)

Cyclosporine results in decreased expression of protein:
- Arfip1, Ces1g, Pdia3 (PMID 25047351)
- Ces1g, Plin2, Ppib (PMID 23308384)
- Il10, Il4 (PMID 15588918)
- Kl, Sod2 (PMID 23765110)
- Cdh1 (PMID 21354196)
- Ctnnb1 (PMID 22416070)
- Il5 (PMID 7988651)
- Sqstm1 (PMID 33689844)
- Tjp1 (PMID 22155090)
- Vegfa (PMID 26311998)

Cyclosporine affects the expression of mRNA:
- Acbd5, Alcam, Cish, Cyp2a5, Ephx2, Gpr146, Gstm7, Lce1d, Nap1l1, Pak1, Phf3, Phgdh, Slc25a20, Wsb2 (PMID 19770486)
- Asns (PMID 25224403)

Cyclosporine results in increased phosphorylation of protein:
- Ddit3, Ern1, Irak1, Jak2, Map3k7, Nfkbia (PMID 23958496)
- Eif2s1, Mapk1, Mapk3, Stat3 (PMID 22155090)
- Gsk3a, Gsk3b (PMID 22416070)
- Egfr (PMID 32866465)

Cyclosporine results in increased secretion of protein:
- Actb, Alb, Apoa1, Cdh1, Klk1, Mup1, Sod1, Ttr, Vcl, Vdac1 (PMID 21354196)
- Hmgb1 (PMID 27585667)

Cyclosporine results in decreased activity of protein:
- Abcb11 (PMID 11343252)
- Abcb1a (PMID 8949985)
- Bad (PMID 22155090)
- Nr1i3 (PMID 30203046)
- Ppif (PMID 22236255)
- Ppp3ca (PMID 19553475)

Cyclosporine results in increased activity of protein:
- Adam17 (PMID 32866465)
- Casp3 (PMID 15207740)
- Jak2 (PMID 22155090)
- Nr3c1 (PMID 15697228)

Cyclosporine results in decreased secretion of protein:
- Hspd1, Umod (PMID 21354196)
- Tgfb1 (PMID 22416070)

Cyclosporine affects the localization of protein:
- Ern1, Rela (PMID 23958496)

Cyclosporine results in increased expression of protein modified form:
- Jun (PMID 27585667)
- Xbp1 (PMID 23958496)

Cyclosporine results in decreased phosphorylation of protein:
- Mapk1, Mapk3 (PMID 15207740)

Cyclosporine results in increased degradation of protein:
- Nfkbia (PMID 27585667)

Cyclosporine results in increased cleavage of protein:
- Parp1 (PMID 22155090)

Interactions in context:
- Cyclosporine affects the reaction [Capsaicin results in increased expression of ABCA1 protein] (PMID 21908651)
- ABCB1A protein affects the susceptibility to [Pentobarbital co-treated with Cyclosporine] (PMID 17959987)
- ABCB1A protein results in increased export of Cyclosporine (PMID 8949985)
- Cyclosporine inhibits the reaction [ABCB1A protein results in increased secretion of fluorexon] (PMID 12235267)
- [Bile Acids and Salts co-treated with Cyclosporine] results in decreased expression of ABCC3 mRNA (PMID 35708773)
- Cyclosporine inhibits the reaction [TNFSF11 protein results in increased expression of ACP5 protein] (PMID 15207740)
- polyethylene glycol-superoxide dismutase inhibits the reaction [Cyclosporine results in increased activity of ADAM17 protein] (PMID 32866465)
- polyethylene glycol-superoxide dismutase inhibits the reaction [Cyclosporine results in increased phosphorylation of ADAM17 protein] (PMID 32866465)
- Cyclosporine inhibits the reaction [AHR protein results in increased susceptibility to Antigens] (PMID 27869817)
- Cyclosporine inhibits the reaction [[AHR protein results in increased susceptibility to Antigens] which results in increased susceptibility to Methacholine Chloride] (PMID 27869817)
- Cyclosporine inhibits the reaction [Cadmium Chloride affects the localization of AIFM1 protein] (PMID 18506790)
- Cyclosporine inhibits the reaction [Calcimycin results in increased phosphorylation of AKT1 protein] (PMID 10679475)
- Cyclosporine inhibits the reaction [Phenylephrine results in increased phosphorylation of AKT1 protein] (PMID 10679475)
- ethyl 6-(N-(2-chloro-4-fluorophenyl)sulfamoyl)cyclohex-1-ene-1-carboxylate inhibits the reaction [Cyclosporine results in increased expression of ATF3 mRNA] (PMID 27585667)
- TLR4 gene mutant form inhibits the reaction [Cyclosporine results in increased expression of ATF3 mRNA] (PMID 27585667)
- Cyclosporine results in increased expression of and results in increased phosphorylation of BAD protein (PMID 22155090)
- Cyclosporine inhibits the reaction [ginsenoside Re inhibits the reaction [3-Pyridinecarboxylic acid, 1,4-dihydro-2,6-dimethyl-5-nitro-4-(2-(trifluoromethyl)phenyl)-, Methyl ester results in increased expression of BAX protein]] (PMID 37308051)
- Cyclosporine inhibits the reaction [[Lipopolysaccharides co-treated with IFNG protein] results in increased expression of BAX protein] (PMID 10205001)
- Cyclosporine inhibits the reaction [notoginsenoside R1 inhibits the reaction [triethylene glycol dimethacrylate results in increased expression of BAX protein]] (PMID 33689844)
- Cyclosporine inhibits the reaction [Reactive Oxygen Species results in increased expression of BAX protein] (PMID 26884717)
- Cyclosporine inhibits the reaction [3-Pyridinecarboxylic acid, 1,4-dihydro-2,6-dimethyl-5-nitro-4-(2-(trifluoromethyl)phenyl)-, Methyl ester results in decreased expression of BCL2 protein] (PMID 37308051)
- Cyclosporine inhibits the reaction [3-Pyridinecarboxylic acid, 1,4-dihydro-2,6-dimethyl-5-nitro-4-(2-(trifluoromethyl)phenyl)-, Methyl ester results in decreased expression of BCL2L1 protein] (PMID 37308051)
- Cyclosporine inhibits the reaction [FASLG protein results in increased activity of CAPN1 protein] (PMID 23283937)
- Cyclosporine inhibits the reaction [3-Pyridinecarboxylic acid, 1,4-dihydro-2,6-dimethyl-5-nitro-4-(2-(trifluoromethyl)phenyl)-, Methyl ester results in increased cleavage of CASP3 protein] (PMID 37308051)
- Cyclosporine inhibits the reaction [arsenite results in increased activity of CASP3 protein] (PMID 35964836)
- Cyclosporine inhibits the reaction [[Lipopolysaccharides co-treated with IFNG protein] results in increased activity of CASP3 protein] (PMID 10205001)
- Cyclosporine inhibits the reaction [notoginsenoside R1 inhibits the reaction [triethylene glycol dimethacrylate results in increased cleavage of CASP3 protein]] (PMID 33689844)
- Cyclosporine inhibits the reaction [S-Nitrosoglutathione results in increased activity of CASP3 protein] (PMID 10205001)
- Cyclosporine results in increased cleavage of and results in increased activity of CASP9 protein (PMID 22155090)
- 7-oxozeanol inhibits the reaction [Cyclosporine results in increased expression of CCL2 mRNA] (PMID 23958496)
- 7-oxozeanol inhibits the reaction [Cyclosporine results in increased expression of CCL2 protein] (PMID 23958496)
- alpha-cyano-(3,4-dihydroxy)-N-benzylcinnamide inhibits the reaction [Cyclosporine results in increased expression of CCL2 mRNA] (PMID 23958496)
- alpha-cyano-(3,4-dihydroxy)-N-benzylcinnamide inhibits the reaction [Cyclosporine results in increased expression of CCL2 protein] (PMID 23958496)
- Cyclosporine affects the reaction [sodium arsenite affects the expression of CCL2 mRNA] (PMID 36557995)
- ethyl 6-(N-(2-chloro-4-fluorophenyl)sulfamoyl)cyclohex-1-ene-1-carboxylate inhibits the reaction [Cyclosporine results in increased expression of CCL2 mRNA] (PMID 23958496, 27585667)
- Glycyrrhizic Acid inhibits the reaction [Cyclosporine results in increased expression of CCL2 mRNA] (PMID 27585667)
- parthenolide inhibits the reaction [Cyclosporine results in increased expression of CCL2 mRNA] (PMID 23958496)
- pyrazolanthrone inhibits the reaction [Cyclosporine results in increased expression of CCL2 mRNA] (PMID 23958496)
- pyrazolanthrone inhibits the reaction [Cyclosporine results in increased expression of CCL2 protein] (PMID 23958496)
- salubrinal inhibits the reaction [Cyclosporine results in increased expression of CCL2 mRNA] (PMID 23958496)
- sulforaphane inhibits the reaction [Cyclosporine results in increased expression of CCL2 mRNA] (PMID 23958496)
- TLR4 gene mutant form inhibits the reaction [Cyclosporine results in increased expression of CCL2 mRNA] (PMID 27585667)
- 7-oxozeanol inhibits the reaction [Cyclosporine results in increased expression of CCL5 mRNA] (PMID 23958496)
- alpha-cyano-(3,4-dihydroxy)-N-benzylcinnamide inhibits the reaction [Cyclosporine results in increased expression of CCL5 mRNA] (PMID 23958496)
- ethyl 6-(N-(2-chloro-4-fluorophenyl)sulfamoyl)cyclohex-1-ene-1-carboxylate inhibits the reaction [Cyclosporine results in increased expression of CCL5 mRNA] (PMID 23958496, 27585667)
- parthenolide inhibits the reaction [Cyclosporine results in increased expression of CCL5 mRNA] (PMID 23958496)
- pyrazolanthrone inhibits the reaction [Cyclosporine results in increased expression of CCL5 mRNA] (PMID 23958496)
- salubrinal inhibits the reaction [Cyclosporine results in increased expression of CCL5 mRNA] (PMID 23958496)
- sulforaphane inhibits the reaction [Cyclosporine results in increased expression of CCL5 mRNA] (PMID 23958496)
- TLR4 gene mutant form inhibits the reaction [Cyclosporine results in increased expression of CCL5 mRNA] (PMID 27585667)
- Cyclosporine results in increased expression of and results in increased secretion of CCN2 protein (PMID 21354196)
- Cyclosporine promotes the reaction [sodium arsenite results in increased expression of CD86 mRNA] (PMID 38653026)
- salubrinal inhibits the reaction [Cyclosporine results in decreased expression of CDH1 protein] (PMID 22155090)
- SNAI1 protein affects the reaction [Cyclosporine results in decreased expression of CDH1 protein] (PMID 22416070)
- [Bile Acids and Salts co-treated with Cyclosporine] results in decreased expression of COL1A1 mRNA (PMID 35708773)
- ethyl 6-(N-(2-chloro-4-fluorophenyl)sulfamoyl)cyclohex-1-ene-1-carboxylate inhibits the reaction [Cyclosporine results in increased expression of COL1A2 mRNA] (PMID 27585667)
- TLR4 gene mutant form inhibits the reaction [Cyclosporine results in increased expression of COL1A2 mRNA] (PMID 27585667)
- Cyclosporine inhibits the reaction [[Calcimycin co-treated with Tetradecanoylphorbol Acetate] results in increased expression of CSF2 protein] (PMID 1376361)
- ethyl 6-(N-(2-chloro-4-fluorophenyl)sulfamoyl)cyclohex-1-ene-1-carboxylate inhibits the reaction [Cyclosporine results in increased expression of CXCL10 mRNA] (PMID 27585667)
- TLR4 gene mutant form inhibits the reaction [Cyclosporine results in increased expression of CXCL10 mRNA] (PMID 27585667)
- Cyclosporine promotes the reaction [sodium arsenite results in increased expression of CXCL2 mRNA] (PMID 36557995)
- Cyclosporine inhibits the reaction [manganese chloride affects the localization of CYCS protein] (PMID 19442826)
- ethyl 6-(N-(2-chloro-4-fluorophenyl)sulfamoyl)cyclohex-1-ene-1-carboxylate inhibits the reaction [Cyclosporine results in increased expression of DDIT3 mRNA] (PMID 27585667)
- salubrinal promotes the reaction [Cyclosporine results in increased expression of DDIT3 protein] (PMID 23958496)
- TLR4 gene mutant form inhibits the reaction [Cyclosporine results in increased expression of DDIT3 mRNA] (PMID 27585667)
- Cyclosporine inhibits the reaction [ferric ammonium citrate results in decreased phosphorylation of DNM1L protein] (PMID 26318285)
- Cyclosporine promotes the reaction [Domperidone binds to DRD1 protein] (PMID 12673668)
- Cyclosporine promotes the reaction [Domperidone binds to DRD2 protein] (PMID 12673668)
- Cyclosporine inhibits the reaction [Zymosan results in increased expression of EGR2 mRNA] (PMID 17312158)
- Cyclosporine inhibits the reaction [Zymosan results in increased expression of EGR3 mRNA] (PMID 17312158)
- ethyl 6-(N-(2-chloro-4-fluorophenyl)sulfamoyl)cyclohex-1-ene-1-carboxylate inhibits the reaction [Cyclosporine results in increased expression of ERN1 protein] (PMID 27585667)
- TLR4 gene mutant form inhibits the reaction [Cyclosporine results in increased expression of ERN1 protein] (PMID 27585667)
- ethyl 6-(N-(2-chloro-4-fluorophenyl)sulfamoyl)cyclohex-1-ene-1-carboxylate inhibits the reaction [Cyclosporine results in increased expression of FN1 mRNA] (PMID 27585667)
- TLR4 gene mutant form inhibits the reaction [Cyclosporine results in increased expression of FN1 mRNA] (PMID 27585667)
- Acetylcysteine inhibits the reaction [Cyclosporine results in increased expression of and affects the localization of FOXO1 protein modified form] (PMID 23765110)
- Cyclosporine results in increased expression of and affects the localization of FOXO1 protein modified form (PMID 23765110)
- Cyclosporine promotes the reaction [sodium arsenite results in increased expression of FOXP3 mRNA] (PMID 38653026)
- Cyclosporine promotes the reaction [sodium arsenite results in increased expression of GATA3 mRNA] (PMID 38653026)
- ethyl 6-(N-(2-chloro-4-fluorophenyl)sulfamoyl)cyclohex-1-ene-1-carboxylate inhibits the reaction [Cyclosporine results in increased expression of HAVCR1 mRNA] (PMID 27585667)
- TLR4 gene mutant form inhibits the reaction [Cyclosporine results in increased expression of HAVCR1 mRNA] (PMID 27585667)
- Cyclosporine inhibits the reaction [Acetaminophen results in increased expression of HIF1A] (PMID 21316383)
- Cyclosporine inhibits the reaction [Acetaminophen results in increased expression of HIF1A protein] (PMID 16530163)
- 2-dimethylamino-4,5,6,7-tetrabromo-1H-benzimidazole inhibits the reaction [Cyclosporine results in increased expression of HSPA5 protein] (PMID 22155090)
- Cyclosporine promotes the reaction [sodium arsenite results in increased expression of ICAM1 mRNA] (PMID 38653026)
- ethyl 6-(N-(2-chloro-4-fluorophenyl)sulfamoyl)cyclohex-1-ene-1-carboxylate inhibits the reaction [Cyclosporine results in increased expression of ICAM1 mRNA] (PMID 27585667)
- TLR4 gene mutant form inhibits the reaction [Cyclosporine results in increased expression of ICAM1 mRNA] (PMID 27585667)
- [Arsenic Trioxide co-treated with Cyclosporine] affects the expression of IFNG mRNA (PMID 19545743)
- [Cyclosporine co-treated with Ionomycin co-treated with Tetradecanoylphorbol Acetate] results in decreased expression of IFNG protein (PMID 15588918)
- Cyclosporine inhibits the reaction [[Lipopolysaccharides co-treated with IFNG protein] results in increased expression of TRP53 protein] (PMID 10205001)
- Cyclosporine promotes the reaction [Picryl Chloride results in increased expression of IFNG protein] (PMID 16442096)
- Cyclosporine promotes the reaction [sodium arsenite results in increased expression of IFNG mRNA] (PMID 38653026)
- [Cyclosporine co-treated with Ionomycin co-treated with Tetradecanoylphorbol Acetate] results in decreased expression of IL10 protein (PMID 15588918)
- Cyclosporine inhibits the reaction [Zymosan results in increased expression of IL10 protein] (PMID 17312158)
- Cyclosporine promotes the reaction [sodium arsenite results in increased expression of IL10 mRNA] (PMID 36557995)
- Cyclosporine inhibits the reaction [Zymosan results in increased expression of [IL12A protein binds to IL12B protein]] (PMID 17312158)
- Cyclosporine promotes the reaction [sodium arsenite results in increased expression of IL12A mRNA] (PMID 38653026)
- Cyclosporine promotes the reaction [sodium arsenite results in increased expression of IL13 mRNA] (PMID 38653026)
- Cyclosporine inhibits the reaction [Picryl Chloride results in increased expression of IL18 protein] (PMID 16442096)
- Cyclosporine inhibits the reaction [Picryl Chloride results in increased expression of IL1B protein] (PMID 16442096)
- Cyclosporine promotes the reaction [sodium arsenite results in increased expression of IL1B mRNA] (PMID 36557995)
- [Cyclosporine co-treated with Ionomycin co-treated with Tetradecanoylphorbol Acetate] results in decreased expression of IL2 protein (PMID 15588918)
- Cyclosporine inhibits the reaction [enterotoxin B, staphylococcal results in increased expression of IL2 protein] (PMID 7871569)
- Cyclosporine inhibits the reaction [Zymosan results in increased expression of IL2 protein] (PMID 17312158)
- Cyclosporine promotes the reaction [sodium arsenite results in increased expression of IL23A mRNA] (PMID 38653026)
- Cyclosporine inhibits the reaction [[Calcimycin co-treated with Tetradecanoylphorbol Acetate] results in increased expression of IL3 protein] (PMID 1376361)
- Cyclosporine affects the reaction [sodium arsenite affects the expression of IL4 mRNA] (PMID 36557995)
- [Cyclosporine co-treated with Ionomycin co-treated with Tetradecanoylphorbol Acetate] results in decreased expression of IL4 protein (PMID 15588918)
- Cyclosporine inhibits the reaction [8-bromocyclic GMP results in increased expression of IL4 mRNA] (PMID 16533816)
- Cyclosporine inhibits the reaction [Nitroprusside results in increased expression of IL4 mRNA] (PMID 16533816)
- Cyclosporine inhibits the reaction [Picryl Chloride results in increased expression of IL4 protein] (PMID 16442096)
- Cyclosporine affects the reaction [sodium arsenite affects the expression of IL6 mRNA] (PMID 36557995)
- Cyclosporine inhibits the reaction [Antimycin A results in increased expression of and results in increased secretion of IL6 protein] (PMID 21381053)
- ethyl 6-(N-(2-chloro-4-fluorophenyl)sulfamoyl)cyclohex-1-ene-1-carboxylate inhibits the reaction [Cyclosporine results in increased expression of IL6 mRNA] (PMID 27585667)
- parthenolide inhibits the reaction [Cyclosporine results in increased expression of IL6 mRNA] (PMID 23958496)
- sulforaphane inhibits the reaction [Cyclosporine results in increased expression of IL6 mRNA] (PMID 23958496)
- TLR4 gene mutant form inhibits the reaction [Cyclosporine results in increased expression of IL6 mRNA] (PMID 27585667)
- sulforaphane inhibits the reaction [Cyclosporine results in increased phosphorylation of JAK2 protein] (PMID 23958496)
- ethyl 6-(N-(2-chloro-4-fluorophenyl)sulfamoyl)cyclohex-1-ene-1-carboxylate inhibits the reaction [Cyclosporine results in increased expression of JUN protein modified form] (PMID 27585667)
- TLR4 gene mutant form inhibits the reaction [Cyclosporine results in increased expression of JUN protein modified form] (PMID 27585667)
- Acetylcysteine inhibits the reaction [Cyclosporine results in decreased expression of KL protein] (PMID 23765110)
- ethyl 6-(N-(2-chloro-4-fluorophenyl)sulfamoyl)cyclohex-1-ene-1-carboxylate inhibits the reaction [Cyclosporine results in increased expression of LCN2 mRNA] (PMID 27585667)
